Reaction: NADH + (2R)-3-phospho-glyceroyl phosphate = sn-glycero-3-phospho-1D-myo-inositol + NAD(+) + phosphate
Not balanced or not checked.

The same reaction in each source database:
- ModelSEED: NAD + Phosphate + sn-glycero-3-Phospho-1-inositol = NADH + 1,3-Bisphospho-D-glycerate

Names: Glyceraldehyde-3-phosphate dehydrogenase 1; TDH1

Source identifiers: ModelSEED rxn30199
MetaNetX MNXR179163
